Relations of Homo sapiens CHEBI:35433 in HumanCyc, through Pathway Commons
The pairs below are inferred automatically from reactions and complexes. Any citations are for those, not for the pair itself.

CHEBI:35433 is produced from (-)-cotinine [PMID 13932077].